Pathway figure: Single‐cell profiling of transcriptomic changes during in vitro maturation of human oocytes
Paper: Single‐cell profiling of transcriptomic changes during in vitro maturation of human oocytes. Hiroki Takeuchi, et al. Reprod Med Biol. 2022 Jan-Dec;21(1):e12464. PMC9084694, F4
Automatic matches of the figure's words to Homo sapiens gene names (unchecked): TUBA3D, TUBA3C, TYRP1, TMEM171, TMCC3, ST7, ACSL5, RBM4B, CD63, ARHGAP30, MYH4, SMARCA4, CDKN1A, LRAT, IL15RA, ID3, CDKN2D, CHODL, GSTP1, DUSP6, EPHB2, FGFR2, MT-TA
Automatic matches of the figure's words to Mus musculus gene names (unchecked): Tyrp1, Tmem171, Tmcc3, St7, Acsl5, Rbm4b, Cd63, Arhgap30, Myh4, Smarca4, Cdkn1a, Lrat, Il15ra, Id3, Cdkn2d, Chodl, Gstp1, Dusp6, Ephb2, Fgfr2, mt-Ta

Caption: Gene regulatory networks are altered in the human oocytes that are delayed in their maturation. (A) Canonical pathways predicted by IPA using the differentially expressed gene (DEG) list of MII versus dMII. Significant terms are indicated in red colors: the darker the color, the more significant the term is (p < 0.05, Fisher's exact test). Closely related terms are connected to each other. A green arrow indicates Sirtuin signaling pathway as explained in the relevant text. (B) Downstream targets of SMARCA4 were found in the DEG list by IPA. Gene regulatory networks of SMARCA4 in human oocytes were predicted. SMARCA4 affects molecules indicated at the end of arrows, blue arrows mean ‘Leads to inhibition’, black arrows mean “Effect not predicted.” Molecules colored green are downregulated in dMII samples
